Pathway: glycolysis
Organism: Lacticaseibacillus casei (strain BL23) (Lactobacillus casei)

Class: Carbohydrate degradation

Sub-pathway: D-glyceraldehyde 3-phosphate and glycerone phosphate from D-glucose
Step 2 of 4: Glucose-6-phosphate isomerase, gene pgi (LCABL_12870), UniProt B3WDC0, EC 5.3.1.9
  alpha-D-glucose 6-phosphate = beta-D-fructose 6-phosphate [RHEA:11816]
  Location: Cytoplasm
  Evidence for the pathway: by sequence model
Step 3 of 4: ATP-dependent 6-phosphofructokinase, gene pfkA (LCABL_15840), UniProt B3WE64, EC 2.7.1.11
  beta-D-fructose 6-phosphate + ATP = beta-D-fructose 1,6-bisphosphate + ADP + H(+) [RHEA:16109]
  Cofactors: Mg(2+)
  Regulation: Allosterically activated by ADP and other diphosphonucleosides, and allosterically inhibited by phosphoenolpyruvate.
  Location: Cytoplasm
  Function: Catalyzes the phosphorylation of D-fructose 6-phosphate to fructose 1,6-bisphosphate by ATP, the first committing step of glycolysis.
  Evidence for the pathway: by sequence model

Sub-pathway: D-glyceraldehyde 3-phosphate from glycerone phosphate
Step 1 of 1: Triosephosphate isomerase, gene tpiA (LCABL_11320), UniProt B3WCW6, EC 5.3.1.1
  D-glyceraldehyde 3-phosphate = dihydroxyacetone phosphate [RHEA:18585]
  Location: Cytoplasm
  Function: Involved in the gluconeogenesis. Catalyzes stereospecifically the conversion of dihydroxyacetone phosphate (DHAP) to D-glyceraldehyde-3-phosphate (G3P).
  Evidence for the pathway: by sequence model

Sub-pathway: pyruvate from D-glyceraldehyde 3-phosphate
Step 2 of 5: Phosphoglycerate kinase, gene pgk (LCABL_11310), UniProt B3WCW5, EC 2.7.2.3
  (2R)-3-phosphoglycerate + ATP = (2R)-3-phospho-glyceroyl phosphate + ADP [RHEA:14801]
  Location: Cytoplasm
  Evidence for the pathway: by sequence model
Step 4 of 5: Enolase, gene eno (LCABL_11330), UniProt B3WCW7, EC 4.2.1.11
  (2R)-2-phosphoglycerate = phosphoenolpyruvate + H2O [RHEA:10164]
  Cofactors: Mg(2+)
  Location: Cytoplasm. Secreted. Cell surface
  Function: Catalyzes the reversible conversion of 2-phosphoglycerate (2-PG) into phosphoenolpyruvate (PEP). It is essential for the degradation of carbohydrates via glycolysis.
  Evidence for the pathway: by sequence model
